Mannose metabolic pathway
Mannose supplements induce embryonic lethality and blindness in phosphomannose isomerase hypomorphic mice. Vandana Sharma, et al. FASEB J. 2014 Apr;28(4):1854-1869. PMC3963023, SF1

Mannose metabolic pathway. Man, mannose; Glc, glucose; HK, hexokinase; MPI, phosphomannose isomerse; PMM2, phosphomannomutase2; GDP-Man, GDP-mannose; Dol-P-Man, dolichol phosphate mannose; LLO, lipid linked oligosaccharide.
